magnesium hydrogen orthophosphate (cpd33208) in ModelSEED biochemistry

Synonyms: magnesium hydrogenphosphate; magnesium phosphate dibasic

MetaCyc CPD-18499

Formed in:
- H+ [outside] + magnesium hydrogen orthophosphate [outside] <=> H+ [inside] + magnesium hydrogen orthophosphate [inside] (rxn44406)